MerR regulon
Psychromonas ingrahamii 37, RegPrecise 3

Biological process: Mercury resistance
Effector: Mercury ion, (Hg2+)
Regulator family: MerR
Regulator locus tag: Ping_1943
Regulog: MerR - Psychromonadaceae/Aeromonadales
Regulator type: Transcription factor
Regulation mode: activator
Size: 1 genes in 1 operons
Method: comparative genomics reconstruction; positions are relative to the first gene's start codon

Regulated operons:
- merP. Site: ACTCCCTACTTGGGTACGGCAT at -358 (score 5.7). Genes: merP (Ping_1945): Periplasmic mercury(+2) binding protein.
